Organism: Homo sapiens
Source: miRTarBase
Content: experimentally tested microRNA to target interactions; genes are those of the organism named

Weak evidence from HITS-CLIP, PMID 19536157 (9):
DIP2A MC2R PTPRN2 RHOH SETD1A TNRC6C VGLL4 ZNF460 ZNF749

Weak evidence from HITS-CLIP, PMID 21572407 (1):
- KPNA3 (karyopherin subunit alpha 3)

Weak evidence from HITS-CLIP, PMID 23313552 (8):
- MAST3 (microtubule associated serine/threonine kinase 3)
- MBTD1 (mbt domain containing 1)
- EFCAB14 (EF-hand calcium binding domain 14)
- BAHD1 (bromo adjacent homology domain containing 1)
- PHTF2 (putative homeodomain transcription factor 2)
- TSLIG3B (tRNA splicing ligase complex subunit 3B)
- SEC24A (SEC24 homolog A, COPII component)
- ERGIC1 (endoplasmic reticulum-golgi intermediate compartment 1)

Weak evidence from HITS-CLIP, PMID 23706177 (1):
UBXN2A

Weak evidence from HITS-CLIP, PMID 23824327 (49):
ALKBH4 ASXL3 BBS9 CCSER2 CD226 CENPN CERKL CLDN16 COL19A1 FCF1 FGF19 FNDC5 GALNT10 GAPDHP44 GNAI1 GPX6 IER3IP1 IER5 IPCEF1 LIMCH1 LIN52 LRAT MED13L MTSS1 MYBPC1
NPTX1 PARG PGM3 PITPNB POLG PRDM10 PSMB5 PYCARD RAB36 RABGAP1L RAP1GDS1 RHCG RTP4 SLCO4C1 TBL1X TMEM181 TREM1 ZNF208 ZNF280B ZNF500 ZNF573 ZNF701 ZNF793 ZNF84

Weak evidence from HITS-CLIP, PMID 27418678 (2):
- MFHAS1 (multifunctional ROCO family signaling regulator 1)
- ZDHHC14 (zDHHC palmitoyltransferase 14)

Weak evidence from PAR-CLIP, PMID 20371350 (5):
- GALNT8 (polypeptide N-acetylgalactosaminyltransferase 8)
- BBX (BBX high mobility group box domain containing)
- PEG10 (paternally expressed 10)
- BPNT2 (3'(2'), 5'-bisphosphate nucleotidase 2)
- CLDN12 (claudin 12)

Weak evidence from PAR-CLIP, PMID 21572407 (4):
- SRPRB (SRP receptor subunit beta)
- EPHA4 (EPH receptor A4)
- TAOK1 (TAO kinase 1)
- RRAGC (Ras related GTP binding C)

Weak evidence from PAR-CLIP, PMID 22012620 (12):
- ACVR1C (activin A receptor type 1C)
- C10orf105 (chromosome 10 open reading frame 105)
- CCT6A (chaperonin containing TCP1 subunit 6A)
- EDIL3 (EGF like and discoidin domains 3)
- H1-0 (H1.0 linker histone)
- H2BC5 (H2B clustered histone 5)
- LVRN (laeverin)
- MRPS10 (mitochondrial ribosomal protein S10)
- PLK2 (polo like kinase 2)
- REST (RE1 silencing transcription factor)
- SCML2 (Scm polycomb group protein like 2)
- ZFHX3 (zinc finger homeobox 3)

Weak evidence from PAR-CLIP, PMID 22100165 (4):
AGPAT5, CASTOR2, MXI1, PCYOX1

Weak evidence from PAR-CLIP, PMID 22291592 (1):
PGBD1

Weak evidence from PAR-CLIP, PMID 23446348 (6):
- DEK (DEK proto-oncogene)
- TMEM245 (transmembrane protein 245)
- TSC22D3 (TSC22 domain family member 3)
- UBE2D3 (ubiquitin conjugating enzyme E2 D3)
- YOD1 (YOD1 deubiquitinase)
- ZBTB18 (zinc finger and BTB domain containing 18)

Weak evidence from PAR-CLIP, PMID 23592263 (2):
CCND1 COL23A1

Weak evidence from PAR-CLIP, PMID 24398324 (1):
- INTU (inturned planar cell polarity protein)

Weak evidence from PAR-CLIP, PMID 26701625 (2):
ALDOA, MAZ

Weak evidence from PAR-CLIP, PMID 27292025 (3):
LIPA LSM4 PDK1

microRNA: hsa-miR-676-5p
